Reaction: H2O + 3-alpha(S)-Strictosidine <-> D-Glucose + Strictosidine aglycone (SABIO-RK)
Pathways: Biosynthesis of secondary metabolites; Indole alkaloid biosynthesis; Metabolic pathways
KEGG Reaction: R03820